Reduced Pacemaker Activity in SA Node
Key event 2296, AOP-Wiki

Level of organisation: Cellular
Upstream events: HCN Channel Inhibition
Downstream events: Slowed Heart Rate

Part of:
- HCN Channel Inhibition leading to Arrhythmias (AOP 562, as key event)

How it works:
Sinoatrial (SA) node pacemaker cells are specialized cells responsible for regulating the rhythm of the heart. These cells are also referred to as conduction cells or pacemaker cells and can be divided into two main types:
Sinoatrial (SA) node pacemaker cells are specialized cells responsible for regulating the rhythm of the heart. These cells are also referred to as conduction cells or pacemaker cells and can be divided into two main types:
1. True Pacemaker Cells
- Located at the core of the SA node, these cells possess the ability to autonomously generate electrical signals.
- They exhibit automatic depolarization characteristics, allowing them to generate electrical signals regularly without external stimuli.
- Their function relies primarily on a unique combination of ion channels, including:
- HCN Channels (Hyperpolarization-activated cyclic nucleotide-gated channels): These generate the "funny current (If)," which drives the heart's rhythm.
- Ca²⁺ Channels (T-type and L-type): Contribute to depolarization of the cell membrane.
- K⁺ Channels (Specific potassium channels): Aid in repolarization and stabilization of the cells.
2. Surrounding Atrial Cells
- These cells are located around the periphery of the SA node and do not directly function as pacemaker cells.
- Instead, they play a role in conducting the signals generated by the SA node to the atrium.
- Compared to the core cells of the SA node, these are less specialized and function as part of the heart's conduction system.

How it is measured or detected:
1. Electrophysiological Measurements
Electrophysiology provides direct measurement of the electrical activity of SA node cells.
a. Patch-Clamp Technique
- Purpose: Records ionic currents across the cell membrane.
- Application:
- Measures specific currents (e.g., If current through HCN channels, Ca²⁺, and K⁺ currents).
- Characterizes action potentials in single pacemaker cells.
- Process: A glass micropipette electrode is used to form a tight seal with the cell membrane, allowing precise current or voltage recording.
b. Microelectrode Array (MEA)
- Purpose: Measures electrical signals from a population of cells in culture.
- Application: Detects spontaneous action potentials generated by pacemaker cells.
- Process: Cells are cultured on an array of electrodes that detect extracellular field potentials.
c. Optical Mapping
- Purpose: Monitors voltage changes across a tissue.
- Application: Useful for observing SA node function in situ or in isolated tissue.
- Process: Voltage-sensitive dyes are used to track electrical activity visually.
2. Calcium Imaging
- Purpose: Tracks intracellular calcium transients that occur during pacemaker activity.
- Application:
- Detects calcium cycling associated with action potentials.
- Evaluates the role of calcium channels in SA node cells.
- Process: Fluorescent calcium-sensitive dyes (e.g., Fluo-4 or Fura-2) are used to measure real-time changes in intracellular calcium.
3. Molecular and Genetic Techniques
-
a. Gene Expression Analysis
- Purpose: Measures the expression of key ion channel genes (e.g., HCN4, T-type, and L-type Ca²⁺ channels).
- Techniques: qPCR, RNA sequencing, or in situ hybridization.
-
b. Protein Detection
- Purpose: Identifies ion channel proteins involved in pacemaker activity.
- Techniques: Western blotting, immunocytochemistry, or flow cytometry.
4. Functional Measurements
-
a. ECG (Electrocardiogram)
- Purpose: Detects overall heart rhythm and indirectly assesses SA node function.
- Application: Identifies issues like sinus bradycardia or sinus arrest.
-
b. Isolated Tissue Studies
- Purpose: Measures spontaneous contractions and electrical activity in isolated SA node tissue.
- Techniques: Use of organ baths or Langendorff-perfused heart models.
5. Pharmacological Testing
- Purpose: Evaluates the response of SA node cells to drugs targeting ion channels.
- Application:
- If inhibitors (e.g., Ivabradine) to study funny current activity.
- Calcium or potassium channel blockers to assess their contribution to pacemaker function.
6. Imaging Techniques
-
a. Confocal Microscopy
- Purpose: Visualizes ion channel localization and structural features of SA node cells.
-
b. MRI/CT Scans
- Purpose: Provides anatomical imaging of the SA node in large-scale studies, though resolution is limited.
7. Computational Modeling
- Purpose: Simulates pacemaker activity based on measured parameters like ionic currents and channel expression.
- Application: Predicts responses to interventions or mutations in SA node cells.

Taxonomic applicability:
(1) iPSC-Derived Cardiomyocytes
- Products:
- Axol Bioscience: "iPSC-derived Atrial-like Cardiomyocytes"
- Ncardia: "Cor.4U® Human iPSC-Derived Cardiomyocytes"
- Characteristics:
- Human-induced pluripotent stem cell-derived cardiomyocytes that can mimic pacemaker activity or cardiac contractions.
- They express key ion channels, including HCN channels, which are essential for pacemaker activity.
- Applications:
- Drug response studies.
- Ion channel activity recording.
- Signal propagation analysis.
(2) H9C2 (Rat Cardiomyocyte-like Cell Line)
- Products:
- Available from Sigma-Aldrich, ATCC, and other providers.
- Characteristics:
- A cell line derived from rat cardiac muscle cells, commonly used for basic cardiac physiology research.
- While not identical to SA node cells, they can be utilized to study general cardiac conduction properties.
- Applications:
- Basic research on myocardial physiology and ion channels.
2. Cells for Ion Channel-Specific Experiments
Specific ion channel functions related to SA node properties can be analyzed using these cell models.
(1) HEK293 (Human Embryonic Kidney 293 Cells)
- Products:
- Available from Sigma-Aldrich, Thermo Fisher, and other sources.
- Characteristics:
- Easily transfected to overexpress specific ion channels (e.g., HCN, Ca²⁺, K⁺).
- Suitable for analyzing the funny current (If), which is critical for SA node function.
- Applications:
- Electrophysiological characterization of ion channel properties.
(2) CHO (Chinese Hamster Ovary Cells)
- Products:
- Available from ATCC and Thermo Fisher.
- Characteristics:
- A stable gene expression system suitable for ion channel studies.
- Applications:
- Expressing specific ion channels for drug screening or functional analysis.
3. Other Relevant Cell Models
(1) HL-1 Cardiomyocyte Cell Line
- Products:
- Available from Sigma-Aldrich or specific research institutions.
- Characteristics:
- Mouse atrial cell line with properties similar to the SA node conduction system.
- Applications:
- Electrophysiological analysis.
- Intercellular signal propagation studies.
(2) Custom Primary SA Node Cells (Primary Cells)
- Products:
- ScienCell: "Primary Cardiomyocytes"
- Cell Applications Inc.: "Human Cardiomyocytes"
- Characteristics:
- Primary cells directly derived from the SA node.
- Offer highly specific SA node properties but are expensive and challenging to maintain.
- Applications:
- Highly specialized SA node research.

References:
The sinoatrial node, a heterogeneous pacemaker structure by M.R. Boyett et al. (2000)
Factors Controlling Pacemaker Action in Cells of the Sinoatrial Node by J. Jalife and M. Moe (1965)
Sino-Atrial Nodal Cells of Mammalian Hearts: Ionic Currents and Gene Expression by M. R. Boyett and H. Honjo(2003)